MNXR116272: RXN-10016.c

Reaction: (S)-4,5-dihydroxypentane-2,3-dione = (2S,4S)-2-methyl-2,4-dihydroxydihydrofuran-3-one
Mass and charge balanced.

The same reaction in each source database:
- MetaCyc RXN-10016: autoinducer 2 => (2S,4S)-2-methyl-2,4-dihydroxydihydrofuran-3-one
- ModelSEED rxn20807 (RXN-10016.c): 4-5-dihydroxy-2-3-pentanedione = (2S,4S)-2-methyl-2,4-dihydroxydihydrofuran-3-one
